Curated chemical-gene interactions, Comparative Toxicogenomics Database
Organism: Rattus norvegicus

The compound results in decreased activity of protein:
- Akt3 (PMID 29956747)

Interactions in context:
- the compound inhibits the reaction [MIR145 results in increased expression of and results in increased phosphorylation of AKT3 protein] (PMID 29956747)
- the compound inhibits the reaction [MIR145 results in increased expression of ATG5 protein] (PMID 29956747)
- the compound inhibits the reaction [MIR145 results in decreased activity of CASP3 protein] (PMID 29956747)
- the compound inhibits the reaction [MIR145 results in decreased activity of CASP9 protein] (PMID 29956747)
- the compound inhibits the reaction [MIR145 results in increased expression of MAP1LC3A protein] (PMID 29956747)
- the compound inhibits the reaction [MIR145 results in increased expression of and results in increased phosphorylation of MTOR protein] (PMID 29956747)

Effects on cell and tissue processes:
- the compound inhibits the reaction [MIR145 results in increased positive regulation of cardiac muscle cell apoptotic process], in Myocytes, Cardiac, Cell Line (PMID 29956747)
- the compound inhibits the reaction [MIR145 results in increased positive regulation of cell population proliferation], in Myocytes, Cardiac, Cell Line (PMID 29956747)

Compound: GSK2110183 (MeSH C000595148)
